Caption: Changes in metabolite levels derived from amino acids in mature seeds. Mature seeds of non-transformant (NT) and homozygous GT plants (GT) were subjected to metabolome analysis using CE-MS (see ). Representative metabolites are shown in this pathway map, and the fold change in metabolite levels in mature seeds of GT plants to that in NT is shown using a color scale, as indicated.
Paper: Changes in Primary and Secondary Metabolite Levels in Response to Gene Targeting-Mediated Site-Directed Mutagenesis of the Anthranilate Synthase Gene in Rice. Hiroaki Saika, et al. Metabolites. 2012 Dec;2(4):1123-1138. PMC3901229, F4
Pathway figure: Changes in metabolite levels derived from amino acids in mature seeds
